Toll-like receptor (TLR) signaling in response to viral infection
Innate Immune Sensing of Influenza A Virus. Gaurav Malik, et al. Viruses. 2020 Jul;12(7):755. PMC7411791, F1

Toll-like receptor (TLR) signaling in response to viral infection. The TLRs engage the viral RNA signal in a MyD88-dependent (TLR7 and TLR8) and TRIF-dependent manner (TLR3). The MyD88 dependent pathway proceeds via formation of “Mydossome” with TRAF6 activating TAK1 kinase via polyubiquitination. The activated TAK1 activates IKK kinase complex and various MAP kinases by phosphorylation. The activation of IKK complex leads to the activation and nuclear translocation of NF-κB (by targeting inhibitor IκBα for proteasomal degradation) and IRF7; the MAPK kinases, however, activate AP-1 family of transcription factors followed by their nuclear translocation. The TRIF-dependent pathway, on the other hand, directly recruits TRAF3 and TRAF6. The TRAF6 then activates RIPK1 by polyubiquitination, which in turn activates TAK1 by phosphorylation leading to activation and nuclear translocation of NF-κB, IRF7, and AP-1 family of transcription factors. TRAF3 on the other hand activates IKK complex by polyubiquitination which in turn activates IKKε/TBK1 by phosphorylation leading to activation and nuclear translocation of IRF3. Of note, TLR4 recognizes endogenous danger-associated molecular patterns (DAMPs) secreted by influenza-infected cells and signal via both adaptors, MyD88 and TRIF. Signaling by various TLRs thus culminates with the induction of interferons and proinflammatory cytokines.

Automatic matches of the figure's words to Homo sapiens gene names (unchecked): TLR4, IRAK4, TRAF3, IRAK1, TRAF6, TBK1, RIPK1, IRF7, IRF3, MYD88
Automatic matches of the figure's words to Mus musculus gene names (unchecked): Tlr4, Tlr3, Tlr7, Tlr8, Irak4, Traf3, Irak1, Traf6, Tbk1, Ripk1, Irf7, Irf3, Myd88
